FMO oxidises nucleophiles

Organism: Homo sapiens
Source: Reactome R-HSA-217271; GO: xenobiotic metabolic process (GO:0006805)

Parent pathway: Phase I - Functionalization of compounds

Flavin-containing monooxygenases (FMOs) are the second family of microsomal oxidative enzymes with broad and overlapping specificity. The major reactions FMOs catalyze are nucleophilic hetero-atom compounds such as nitrogen, sulfur or phosphorus as the hetero-atom to form N-oxides, S-oxides or P-oxides respectively. Despite the functional overlap with cytochrome P450s, the mechanism of action differs. FMOs bind and activate molecular oxygen before the substrate binds to the enzyme (picture). They also require flavin adenosine dinucleotide (FAD) as a cofactor. Unlike cytochrome P450 enzymes, FMOs are heat-labile, a useful way to distinguish which enzyme system is at work for researchers studying metabolism. Also, FMOs are not inducible by substrates, unlike the P450 enzymes.\n(1) NADPH binds to the enzyme and reduces the prosthetic group FAD to FADH2. NADP+ remains bound to the enzyme.\n(2) Incorporation of molecular oxygen to form a hydroperoxide.\n(3) A peroxide oxygen is transferred to the substrate.\n(4) Water is released.\n(5) NADP+ dissociates returning the enzyme to its initial state.\n\nTo date, there are 6 isozymes of FMO (FMO1-6) in humans, the most prominent and active one being FMO3. The FMO6 gene does not encode for a functional enzyme although it has the greatest sequence similarity with FMO3 (71%), whilst the others range from 50-58% sequence similarity with FMO3. FMO1-3 are the ones that exhibit activity towards nucleophiles, the others are insignificant in this respect (Cashman 2003, Krueger & Williams 2005).
PMID: 12951812, 15922018

Steps (the source gives no order):

Step 1: FMO1:FAD N-oxidises TAM
Tamoxifen (TAM) is an antiestrogen and currently used extensively for breast cancer therapy. FMOs, especially FMO1 can N-oxidze TAM to tamoxifen N-oxide (TNO). TNO can be reduced back to TAM by the P450 system. TNO appears to be just as potent as TAM but with fewer side-effects so this metabolic cycling could play a part in the use of TNO in the treatment of breast cancer.
NADPH + O2 + H+ + TAM => TAMO + NADP+ + H2O
Takes place in: endoplasmic reticulum lumen
Enzyme or catalyst: FMO1:FAD [endoplasmic reticulum membrane], N,N-dimethylaniline monooxygenase activity (EC 1.14.13.8)
Where:
  TAM = tamoxifen [Guide to Pharmacology:1016]
  TAMO = tamoxifen N-oxide
  FMO1:FAD = complex of FAD, FMO1
PMID: 15987777

Step 2: FMO2:FAD:Mg2+ S-oxidises MTZ
Methimazole is a drug used to treat hyperthyroidism, a condition arising when the thyroid gland is producing too much thyroid hormone. FMO2 is able to the S-oxidized form of methimazole.
MTZ + NADPH + H+ + O2 => NADP+ + H2O + MTZ-SOX
Takes place in: endoplasmic reticulum lumen
Enzyme or catalyst: FMO2:FAD:Mg2+ [endoplasmic reticulum membrane], monooxygenase activity
Where:
  MTZ = methimazole
  MTZ-SOX = methimazole S-oxide
  FMO2:FAD:Mg2+ = complex of Mg2+, FMO2, FAD
PMID: 11744609

Step 3: FMO3:FAD N-oxidises TMA to TMAO
Trimethylamine (TMA) is present in the diet (in fish) but primarily formed in vivo from the breakdown of choline. It is N-oxidised by FMO3 in the liver, the major isoform active towards TMA, to form trimethylamine-N-oxide (TMAO). Trimethylaminuria (fish-odour syndrome) is a human genetic disorder characterised by an impaired ability to convert the malodourous TMA to the odourless N-oxide form TMAO (Higgins et al. 1972, Humbert et al. 1970, Treacy et al. 1998). L-carnitine is an abundant component of red meat and contains a trimethylamine structure similar to that of choline. Gut microbiota is able to produce TMAO from L-carnitine. If high levels of L-carnitine via high red meat intake or dietary supplements is achieved, Koeth et al. have shown the resultant TMAO produced in the gut can accelerate atherosclerosis in mice and increase the risk of cardiovascular disease (CVD) (Koeth et al. 2013).
NADPH + O2 + H+ + TMA => TMAO + NADP+ + H2O
Takes place in: endoplasmic reticulum lumen
Enzyme or catalyst: FMO3:FAD [endoplasmic reticulum membrane], N,N-dimethylaniline monooxygenase activity (EC 1.14.13.8)
Where:
  TMA = trimethylamine
  TMAO = trimethylamine N-oxide
  FMO3:FAD = complex of FMO3, FAD
PMID: 9536088, 5048998, 4195988, 23563705

Participating genes (3): FMO1, FMO2, FMO3